Organism: Mus musculus
Source: CORUM
Cell line: C2C12 cells
Purification: coimmunoprecipitation
Reference: PMID 22179044

Subunits (3):
- Fzd7 (frizzled class receptor 7): Frizzled-7
- Gnas (GNAS complex locus): Guanine nucleotide-binding protein G
- Pik3r1 (phosphoinositide-3-kinase regulatory subunit 1): Phosphatidylinositol 3-kinase regulatory subunit alpha

Complex: Fzd7-Gnas-Pik3r1 complex
Wnt7a\u2013Fzd7 activates distinct pathways at different developmental stages during myogenic lineage progression. Experiments identified a non-canonical anabolic signalling pathway for Wnt7a and its receptor Fzd7 in skeletal muscle. Since the authors did not specify Gnas, we used UniProt-ID P63094.
Functions: non-canonical Wnt signaling pathway; symmetric stem cell division; muscle hypertrophy
